RHEA:21608: isoliquiritigenin 2'-O-methyltransferase

Enzyme classification: EC 2.1.1.154, isoliquiritigenin 2'-O-methyltransferase
Equation: isoliquiritigenin + S-adenosyl-L-methionine = 2'-O-methylisoliquiritigenin + S-adenosyl-L-homocysteine + H(+)
Left side:
- isoliquiritigenin: CHEBI:310312; formula C15H12O4, charge 0; SMILES O=C(/C=C/c1ccc(O)cc1)c1ccc(O)cc1O
- S-adenosyl-L-methionine [S-adenosyl-L-methionine zwitterion]: CHEBI:59789; formula C15H23N6O5S, charge 1; SMILES C[S+](CC[C@H]([NH3+])C(=O)[O-])C[C@H]1O[C@@H](n2cnc3c(N)ncnc32)[C@H](O)[C@@H]1O
Right side:
- 2'-O-methylisoliquiritigenin: CHEBI:519567; formula C16H14O4, charge 0; SMILES COc1cc(O)ccc1C(=O)/C=C/c1ccc(O)cc1
- S-adenosyl-L-homocysteine [S-adenosyl-L-homocysteine zwitterion]: CHEBI:57856; formula C14H20N6O5S, charge 0; SMILES Nc1ncnc2c1ncn2[C@@H]1O[C@H](CSCC[C@H]([NH3+])C(=O)[O-])[C@@H](O)[C@H]1O
- H(+) [hydron]: CHEBI:15378; formula H, charge 1; SMILES [H+]
Reaction SMILES (left to right): O=C(/C=C/C1=CC=C(O)C=C1)C1=C(O)C=C(O)C=C1.C[S+](CC[C@H]([NH3+])C(=O)[O-])C[C@H]1O[C@@H](N2C=NC3=C2N=CN=C3N)[C@H](O)[C@@H]1O>>COC1=C(C(=O)/C=C/C2=CC=C(O)C=C2)C=CC(O)=C1.NC1=NC=NC2=C1N=CN2[C@@H]1O[C@H](CSCC[C@H]([NH3+])C(=O)[O-])[C@@H](O)[C@H]1O.[H+]
Status: approved, chemically balanced.
Gene Ontology function: GO:0033802 isoliquiritigenin 2'-O-methyltransferase activity
Cross-references: MetaCyc RXN-3501; KEGG R07242

Enzymes curated in Swiss-Prot (2 proteins, 2 organisms):
- Humulus lupulus (European hop): OMT2, Xanthohumol 4-O-methyltransferase (B0ZB56; physiological direction left-to-right; experimental; PMID:18223037)
- Medicago sativa (Alfalfa): Isoliquiritigenin 2'-O-methyltransferase (P93324; experimental; PMID:1731632, PMID:9055445)

Literature: PMID:1731632, PMID:9055445, PMID:8281189, PMID:11224575
